Organism: Homo sapiens
Source: DisGeNet, disease

Members (9):
1. ARG1, CRP, IFNG, IL10, IL18, IL6, MCL1, TNF, TNFRSF18

Category: Leishmaniasis